Epidermal growth factor receptor signaling pathway 10 (Mouse)
GO-CAM causal activity model. Organism: Mus musculus.

Activities:
1. receptor ligand activity, enabled by Tgfa [direct assay: PMID 17881575]
   input: Egfr [PMID 17881575]
   occurs in: extracellular region [PMID 7678348, PMID 8299590]
   part of: epidermal growth factor receptor signaling pathway [PMID 17881575]
   directly positively regulates (+) step 2 (Egfr epidermal growth factor receptor activity) [direct assay: PMID 7678348]

2. epidermal growth factor receptor activity, enabled by Egfr [direct assay: PMID 7678348]
   occurs in: plasma membrane [PMID 7678348]
   part of: epidermal growth factor receptor signaling pathway [PMID 7678348]
   directly positively regulates (+) step 3 (Grb2 transmembrane receptor protein tyrosine kinase adaptor activity)

3. transmembrane receptor protein tyrosine kinase adaptor activity, enabled by Grb2 [genetic interaction: PMID 17881575]
   input: Egfr [PMID 7678348]; Gab1 [PMID 17881575]
   occurs in: cell cortex [PMID 17881575]
   part of: epidermal growth factor receptor signaling pathway [PMID 17881575]
   provides input for step 4 (Egfr protein tyrosine kinase activity)

4. protein tyrosine kinase activity, enabled by Egfr [sequence orthology: PMID 9890893]
   input: Gab1 [PMID 9890893]
   occurs in: cell cortex
   part of: epidermal growth factor receptor signaling pathway [PMID 9890893]
   directly positively regulates (+) step 5 (Gab1 signaling adaptor activity)

5. signaling adaptor activity, enabled by Gab1 [direct assay, mutant phenotype: PMID 15273746, PMID 17881575]
   input: Ptpn11 [PMID 15273746, PMID 17881575]
   occurs in: cell cortex [PMID 17881575]
   part of: epidermal growth factor receptor signaling pathway [PMID 17881575]
   directly positively regulates (+) step 6 (Ptpn11 non-membrane spanning protein tyrosine phosphatase activity)

6. non-membrane spanning protein tyrosine phosphatase activity, enabled by Ptpn11 [direct assay, mutant phenotype: PMID 15273746, PMID 8955893]
   occurs in: cytosol [PMID 7523381, PMID 9422771]
   part of: epidermal growth factor receptor signaling pathway [PMID 10700187]

Gene products: Egfr, Gab1, Grb2, Ptpn11, Tgfa